Pathway figure: RASAL2 mediated the enhancement of YAP1/TIAM1 signaling promotes malignant phenotypes of pancreatic ductal adenocarcinoma
Paper: RASAL2 mediated the enhancement of YAP1/TIAM1 signaling promotes malignant phenotypes of pancreatic ductal adenocarcinoma. Yangyang Yue, et al. Int J Biol Sci. 2022;18(10):4245-4259. PMC9274491, F8
Text mining of the figure suggests these Homo sapiens genes: RASAL2, YAP1, TIAM1

Caption: Schematic of the RASAL2-regulated YAP1/TIAM1 pathway in PDAC.
